# Straboviridae endonuclease V N-glycosylase UV repair enzyme
KEGG ortholog K27639
